MNXR187829: reaction in the MetaNetX namespace

Reaction: 5-methylthiopentanonitrile oxide (MNXM1104996) + Flavin (MNXM729101) + H2O (WATER) = (E)-5-(methylsulfanyl)pentanal oxime (MNXM3510) + Reduced flavin (MNXM728242) + O2 (MNXM735438)
Not balanced or not checked.

The same reaction in each source database:
- ModelSEED rxn48134: O2 + 5-Methylthiopentanaldoxime + Reduced flavin = H2O + 2 H+ + Flavin + 5-methylthiopentanonitrile oxide
